Drug: Samidorphan (USAN)
KEGG drug D10162

Properties:
* Formula: C21H26N2O4
* Exact mass: 370.1893
* Mol weight: 370.44

Efficacy:
* Antidepressant, Opioid receptor antagonist

Targets:
* OPRM1

Pathways of the targets:
* Neuroactive ligand-receptor interaction (hsa04080)

Class:
* Analgesic
* DG01586  Opioid receptor antagonist

Classification:
* Drug groups > Analgesic > DG01586  Opioid receptor antagonist > DG01538  Samidorphan
* Target-based classification of drugs > G Protein-coupled receptors > Rhodopsin family > Opioid > OPRM1

Comment:
* oral opioid modulator
* Treatment of addictive disorders
* Chemical structure group: DG01538

Cross-references:
* CAS: 852626-89-2
* PubChem: 135626880
* ChEBI: 177605
* LigandBox: D10162
